MNXR175147: xenobiotic-transporting ATPase

Reaction: H(+) (MNXM1) [side 1] + ADP (MNXM40333) [side 1] + olivomycin A (MNXM65504) [side 2] + phosphate (MNXM9) [side 1] = ATP (MNXM3) [side 1] + olivomycin A (MNXM65504) [side 1] + H2O (WATER) [side 1]
Mass and charge balanced. Transport between compartments.
Compounds:
- H(+) (MNXM1; mnx:PROTON), H, charge 1, SMILES [H+]
- ADP (MNXM40333; chebi:456216), C10H12N5O10P2, charge -3, SMILES NC1=NC=NC2=C1N=CN2[C@@H]1O[C@H](COP(=O)([O-])OP(=O)([O-])[O-])[C@@H](O)[C@H]1O
- olivomycin A (MNXM65504; chebi:52511), C58H84O26, charge 0, SMILES CO[C@@H]1[C@H](O)C[C@@H](O[C@@H]2C[C@H](OC3=CC(O)=C4C(=C3)C=C3C[C@@H]([C@H](OC)C(=O)[C@@H](O)[C@@H](C)O)[C@H](O[C@H]5C[C@@H](O[C@H]6C[C@@H](O[C@H]7C[C@](C)(O)[C@@H](OC(=O)C(C)C)[C@H](C)O7)[C@H](O)[C@@H](C)O6)[C@H](O)[C@@H](C)O5)C(=O)C3=C4O)O[C@H](C)[C@@H]2OC(C)=O)O[C@@H]1C
- phosphate (MNXM9; chebi:43474), HO4P, charge -2, SMILES [H]OP(=O)([O-])[O-]
- ATP (MNXM3; chebi:30616), C10H12N5O13P3, charge -4, SMILES NC1=NC=NC2=C1N=CN2[C@@H]1O[C@H](COP(=O)([O-])OP(=O)([O-])OP(=O)([O-])[O-])[C@@H](O)[C@H]1O
- H2O (WATER; mnx:WATER), H2O, charge 0, SMILES [H]O[H]
EC numbers: 3.6.3.44 (Transferred entry: 7.6.2.2)

The same reaction in each source database:
- ModelSEED rxn18845 (xenobiotic-transporting ATPase; 3.6.3.44-RXN.ce.metaexp.CPD-14363_CPD-14363; ATP phosphohydrolase (steroid-exporting); ATP phosphohydrolase (xenobiotic-exporting); MDR protein; P-glycoprotein; PDR protein; multidrug-resistance protein; pleiotropic-drug-resistance protein; steroid-transporting ATPase): H2O [inside] + ATP [inside] + olivomycin A [inside] = ADP [inside] + Phosphate [inside] + H+ [inside] + olivomycin A [outside]
